Kinetic measurements of one enzymatic reaction
Drosophila melanogaster: mannosyl-oligosaccharide 1,3-1,6-alpha-mannosidase (EC 3.2.1.114), alpha-Man-IIa (Q24451). Source: Insights into the mechanism of Drosophila melanogaster Golgi alpha-mannosidase II through the structural analysis of covalent reaction intermediates (PMID 12960159).
  - forward direction; rate law Michaelis-Menten; recombinant; pH 5.6, 37 °C; kcat 8.6 s^-1, Km(2,4-Dinitrophenyl alpha-D-mannoside) 0.0055 M, concentration(unknown compound) 3e-09 M
  - forward direction
  - forward direction; inhibited by 2-Deoxy-2-fluoro-alpha-D-mannosyl fluoride
  - forward direction; inhibited by 5-Fluoro-beta-L-gulosyl fluoride

Reaction: H2O + 2,4-Dinitrophenyl alpha-D-mannoside <-> alpha-D-Mannose + 2,4-Dinitrophenol (SABIO-RK)
MetaNetX Reaction: MNXR133325